Data on one enzyme class from the literature (BRENDA)
Natural substrates and products in Arabidopsis thaliana: geranylgeranyl diphosphate + H2O -> (3E,7E)-dolabella-3,7-dien-18-ol + diphosphate [Wang 2016]
Substrates and products in Arabidopsis thaliana: reaction presumably proceeds via dephosphorylation of geranylgeranyl diphosphate and the formation of a dolabelanyl carbocation, which is then converted to dolathaliatriene by a Wagner-Meerwein rearrangement, reaction of EC 4.2.3.168, and deprotonation or directly to dolabelladienol by quenching with water [Wang 2016]
KM in Arabidopsis thaliana: 0.0063 mM for geranylgeranyl diphosphate (pH not specified in the publication, temperature not specified in the publication) [Wang 2016]
kcat in Arabidopsis thaliana: 0.83 s-1 for geranylgeranyl diphosphate (pH not specified in the publication, temperature not specified in the publication) [Wang 2016]
kcat/KM in Arabidopsis thaliana: 130 mM-1 s-1 for geranylgeranyl diphosphate (pH not specified in the publication, temperature not specified in the publication) [Wang 2016]
Function in Arabidopsis thaliana: physiological function (the primary TPS20 diterpene products retard the growth of the root rot pathogen Pythium irregulare but only at concentrations exceeding those in planta) [Wang 2016]
Localisation in Arabidopsis thaliana: chloroplast [Wang 2016]
Source tissue in Arabidopsis thaliana: flower (ecotype Cvi) [Wang 2016]; leaf (ecotype Cvi) [Wang 2016]; TPS20 compounds occur in all tissues of ecotype Cvi but are absent in the Col ecotype because of deletion and substitution mutations in the Col TPS20 sequence [Wang 2016]; root (ecotype Cvi) [Wang 2016]

Enzyme: EC 4.2.3.167: dolabella-3,7-dien-18-ol synthase.
Protein in Arabidopsis thaliana: TPS20 (A0A178U9Y5) (bifunctional dolabella-3,7-dien-18-ol synthase/dolathalia-3,7,11-triene synthase, reactions of EC 4.2.3.167 and EC 4.2.3.168, respectively) [Wang 2016]
Names used in Arabidopsis thaliana: At5g48110 [Wang 2016]; TPS20 [Wang 2016]

References:
[Wang 2016] Wang, Q.; Jia, M.; Huh, J.; Muchlinski, A.; Peters, R.; Tholl, D. Identification of a dolabellane type diterpene synthase and other root-expressed diterpene synthases in Arabidopsis (2016), Front. Plant Sci., 7, 1761 .